DIS3L2: pathway-derived functional interactions
Reactome functional interaction network. Organism: Homo sapiens.

- DIS3L2 is functionally linked, without direction, to [same complex, shared input] EIF4A1, EIF4A2, EIF4A3, EIF4B, EIF4E, EIF4G1, PABPC1, PABPN1, PAIP1.